Equation: vinorine + reduced [NADPH--hemoprotein reductase] + O2 = vomilenine + oxidized [NADPH--hemoprotein reductase] + H2O + H(+)
Left side:
- vinorine: CHEBI:16791; formula C21H22N2O2, charge 0; SMILES C/C=C1/CN2[C@H]3C[C@@H]1C1[C@@H](OC(C)=O)[C@@]4(C[C@@H]12)C3=Nc1ccccc14
- reduced [NADPH--hemoprotein reductase]: GENERIC:11964; reactive part FMNH2 (CHEBI:57618)
- O2 [dioxygen]: CHEBI:15379; formula O2, charge 0; SMILES O=O
Right side:
- vomilenine: CHEBI:16408; formula C21H22N2O3, charge 0; SMILES C/C=C1/[C@@H](O)N2[C@H]3C[C@@H]1C1[C@@H](OC(C)=O)[C@@]4(C[C@@H]12)C3=Nc1ccccc14
- oxidized [NADPH--hemoprotein reductase]: GENERIC:11965; reactive part FMN (CHEBI:58210)
- H2O [water]: CHEBI:15377; formula H2O, charge 0; SMILES O
- H(+) [hydron]: CHEBI:15378; formula H, charge 1; SMILES [H+]
Reaction SMILES (left to right): [H][C@@]12C[C@@]3([H])/C4=N/C5=CC=CC=C5[C@]45C[C@@H](C1[C@H]5OC(C)=O)N3C/C2=C/C.CC1=C(C)C=C2C(=C1)NC1=C(NC(=O)NC1=O)N2C[C@H](O)[C@H](O)[C@H](O)COP(=O)([O-])[O-].O=O>>[H][C@@]12C[C@@]3([H])/C4=N/C5=CC=CC=C5[C@]45C[C@@H](C1[C@H]5OC(C)=O)N3[C@H](O)/C2=C/C.CC1=C(C)C=C2C(=C1)/N=C1/C(=O)[N-]C(=O)N=C1N2C[C@H](O)[C@H](O)[C@H](O)COP(=O)([O-])[O-].[H]O[H].[H+]
Status: approved, chemically balanced.

Enzymes curated in Swiss-Prot (1 proteins, 1 organisms):
- Rauvolfia serpentina (Serpentine wood) (Ophioxylon serpentinum): VH (A0A218NGS0; physiological direction left-to-right; experimental; PMID:28654178, PMID:38212296)

Literature: PMID:28654178

Enzyme classification: EC 1.14.14.104, vinorine hydroxylase
Gene Ontology function: GO:0050596 vinorine hydroxylase activity
Cross-references: MetaCyc 1.14.13.75-RXN; KEGG R05877
Comment: Published in: Falkenhagen, H. and Stockligt, J. Enzymatic biosynthesis of vomilenine, a key intermediate of the ajmaline pathway, catalysed by a novel cytochrome P-450-dependent enzyme from plant cell cultures of Rauwolfia serpentina. Z. Naturforsch. C: Biosci. 50 (1995) 45–53. DOI:doi.org/10.3987/com-95-7122
Rhea entry RHEA:17257.
